# References for The Peptide Uptake Permease (PUP) Family (TC 9.A.18)

Ardissone, S., H. Kobayashi, K. Kambara, C. Rummel, K.D. Noel, G.C. Walker, W.J. Broughton, and W.J. Deakin. (2011). Role of BacA in lipopolysaccharide synthesis, peptide transport, and nodulation by Rhizobium sp. strain NGR234. J. Bacteriol. 193: 2218-2228.
Domenech, P., H. Kobayashi, K. LeVier, G.C. Walker, and C.E. Barry, 3rd. (2009). BacA, an ABC transporter involved in maintenance of chronic murine infections with Mycobacterium tuberculosis. J. Bacteriol. 191: 477-485.
Ferguson, G.P., A. Datta, J. Baumgartner, R.M. Roop, 2nd, R.W. Carlson, and G.C. Walker. (2004). Similarity to peroxisomal-membrane protein family reveals that Sinorhizobium and Brucella BacA affect lipid-A fatty acids. Proc. Natl. Acad. Sci. USA 101: 5012-5017.
Glazebrook, J., A. Ichige, and G.C. Walker. (1993). A Rhizobium meliloti homolog of the Escherichia coli peptide-antibiotic transport protein SbmA is essential for bacteroid development. Genes Dev. 7: 1485-1497.
Haag, A.F., M.F. Arnold, K.K. Myka, B. Kerscher, S. Dall''Angelo, M. Zanda, P. Mergaert, and G.P. Ferguson. (2013). Molecular insights into bacteroid development during Rhizobium-legume symbiosis. FEMS Microbiol. Rev. 37: 364-383.
Ichige, A. and G.C. Walker. (1997). Genetic analysis of the Rhizobium meliloti bacA gene: functional interchangeability with the Escherichia coli sbmA gene and phenotypes of mutants. J. Bacteriol. 179: 209-216.
Marlow, V.L., A.F. Haag, H. Kobayashi, V. Fletcher, M. Scocchi, G.C. Walker, and G.P. Ferguson. (2009). Essential role for the BacA protein in the uptake of a truncated eukaryotic peptide in Sinorhizobium meliloti. J. Bacteriol. 191: 1519-1527.
Maruya, J. and K. Saeki. (2010). The bacA gene homolog, mlr7400, in Mesorhizobium loti MAFF303099 is dispensable for symbiosis with Lotus japonicus but partially capable of supporting the symbiotic function of bacA in Sinorhizobium meliloti. Plant Cell Physiol. 51: 1443-1452.
Salomón, R.A. and R.N. Farías. (1995). The peptide antibiotic Microcin 25 is imported through the TonB pathway and the SbmA protein. J. Bacteriol. 177: 3323-3325.